MNXR134131: guanylate kinase

Reaction: 8-Azaguanosine-5'-diphosphate (MNXM166695) + ADP (MNXM40333) = 8-Azaguanosine-5'-monophosphate (MNXM166696) + H(+) (MNXM1) + ATP (MNXM3)
Mass and charge balanced.
Compounds:
- 8-Azaguanosine-5'-diphosphate (MNXM166695; sabiorkM:24798), C9H14N6O11P2, charge 0, SMILES N=C1N=C(O)C2=NNN([C@@H]3O[C@H](COP(=O)(O)OP(=O)(O)O)[C@@H](O)[C@H]3O)C2=N1
- ADP (MNXM40333; chebi:456216), C10H12N5O10P2, charge -3, SMILES NC1=NC=NC2=C1N=CN2[C@@H]1O[C@H](COP(=O)([O-])OP(=O)([O-])[O-])[C@@H](O)[C@H]1O
- 8-Azaguanosine-5'-monophosphate (MNXM166696; sabiorkM:24684), C9H13N6O8P, charge 0, SMILES N=C1N=C(O)C2=NNN([C@@H]3O[C@H](COP(=O)(O)O)[C@@H](O)[C@H]3O)C2=N1
- H(+) (MNXM1; mnx:PROTON), H, charge 1, SMILES [H+]
- ATP (MNXM3; chebi:30616), C10H12N5O13P3, charge -4, SMILES NC1=NC=NC2=C1N=CN2[C@@H]1O[C@H](COP(=O)([O-])OP(=O)([O-])OP(=O)([O-])[O-])[C@@H](O)[C@H]1O
EC numbers: 2.7.4.8 (guanylate kinase)

The same reaction in each source database:
- SABIO-RK 9940: ATP + 8-Azaguanosine-5'-monophosphate = ADP + 8-Azaguanosine-5'-diphosphate
